Organism: Arabidopsis thaliana
Source: PlantGSEA

Genes (11):
- MIZ1 (MIZU-KUSSEI-like protein (Protein of unknown function, DUF617))
- DOT2 (SART-1 family)
- IDL1 (inflorescence deficient in abscission (IDA)-like 1)
- MAPKKK7 (mitogen-activated protein kinase kinase kinase 7)
- UGE3 (UDP-D-glucose/UDP-D-galactose 4-epimerase 3)
- ROP2 (RHO-related protein from plants 2)
- RABA2b (RAB GTPase homolog A2B)
- PC-MYB1 (Homeodomain-like protein)
- IAA20 (indole-3-acetic acid inducible 20)
- NAC015 (NAC domain containing protein 15)
- NAC070 (NAC domain containing protein 70)

Gene list: COLUMELLA_ROOT_CAP_CELL
PO:0020132 columella root cap cell
Authors: TAIR workers
Collection: PO
